ketogluconate metabolism (MetaCyc pathway; reactions matched in BKMS-react)

- gluconate 2-dehydrogenase (EC 1.1.1.215) [Escherichia coli K-12 ghrB; Bacillus subtilis subsp. subtilis str. 168 yvcT]; 2,5-didehydrogluconate reductase (2-dehydro-L-gulonate-forming) (EC 1.1.1.346) [Escherichia coli K-12 dkgA, dkgB]; phosphogluconate 2-dehydrogenase (EC 1.1.1.43); hydroxypyruvate reductase (EC 1.1.1.81) [Homo sapiens GRHPR; Mus musculus Grhpr; Saccharomyces cerevisiae S288C GOR1; Escherichia coli K-12 ghrA, ghrB; Arabidopsis thaliana HPR2, HPR3]: D-gluconate + NADP+ = 2-dehydro-D-gluconate + NADPH + H+
   note: natural substrates
   ids: KEGG R01739; MetaCyc 1.1.1.215-RXN; SABIO-RK 1847; BRENDA BR29257
-  (EC 1.1.1); 2,5-didehydrogluconate reductase (2-dehydro-D-gluconate-forming) (EC 1.1.1.274); 2,5-didehydrogluconate reductase (2-dehydro-L-gulonate-forming) (EC 1.1.1.346) [Escherichia coli K-12 dkgA, dkgB]: 2-dehydro-L-gulonate + NADP+ = 2,5-didehydro-D-gluconate + NADPH + H+
   note: natural substrates
   ids: KEGG R08878; MetaCyc RXN-12105,RXN0-7020; BRENDA BR50380
-  (EC 1.1.1); gluconate 2-dehydrogenase (EC 1.1.1.215) [Escherichia coli K-12 ghrB; Bacillus subtilis subsp. subtilis str. 168 yvcT]; D-2-hydroxyacid dehydrogenase (NADP+) (EC 1.1.1.272); 2,5-didehydrogluconate reductase (2-dehydro-L-gulonate-forming) (EC 1.1.1.346) [Escherichia coli K-12 dkgA, dkgB]: L-idonate + NADP+ = 2-keto-L-idonate + NADPH
   note: natural substrates
   ids: KEGG R08880; MetaCyc RXN0-7021; BRENDA BS187798
-  (EC 1.1.1); gluconate 2-dehydrogenase (EC 1.1.1.215) [Escherichia coli K-12 ghrB; Bacillus subtilis subsp. subtilis str. 168 yvcT]; 2,5-didehydrogluconate reductase (2-dehydro-L-gulonate-forming) (EC 1.1.1.346) [Escherichia coli K-12 dkgA, dkgB]: 2,5-diketo-D-gluconate + NADPH = 5-keto-D-gluconate + NADP+
   note: natural substrates
   ids: KEGG R08879; MetaCyc YIAE1-RXN; BRENDA BS187809
- 2,5-didehydrogluconate reductase (2-dehydro-D-gluconate-forming) (EC 1.1.1.274); 2,5-didehydrogluconate reductase (2-dehydro-L-gulonate-forming) (EC 1.1.1.346) [Escherichia coli K-12 dkgA, dkgB]: 2-dehydro-D-gluconate + NADP+ = 2,5-didehydro-D-gluconate + NADPH + H+
   note: natural substrates
   ids: KEGG R05823; MetaCyc 1.1.1.274-RXN; SABIO-RK 5414; BRENDA BR40530
Gene names in square brackets are Swiss-Prot proteins with that EC number.